Organism: Rattus norvegicus
Source: PhosphoSitePlus kinase-substrate dataset
Notation: residue and position, then seven residues on each side, with modifiable residues in lower case

Substrates (2):
- Mapt (microtubule-associated protein tau): S573 NVRSKIGsTENLKHQ in Tubulin-binding (in vivo)
- Pard3 (par-3 family cell polarity regulator): S852 VKTRKSKsMDLGIAD (in vivo and in vitro, human kinase); S144 PLHVRRssDPALtGL (in vivo, human kinase)

Kinase: Mark2 (microtubule affinity regulating kinase 2)
